Pathway figure: Pulmonary vascular complications in children who survive long-term after Kasai portoenterostomy for biliary atresia: a narrative review
Paper: Pulmonary vascular complications in children who survive long-term after Kasai portoenterostomy for biliary atresia: a narrative review. Jie Zhang, et al. World J Pediatr Surg. 2025;8(5). PMC12581086, F3
Text mining of the figure suggests these Homo sapiens genes: VEGFA, SMAD1, SMAD5, BMP2

Caption: Mechanisms of HPS and PoPH. HPS is associated with vasodilation through the effects of the ET-NO-cGMP pathway and the VEGF-Akt-NO/PKC-PGI2 pathway, and intestinal bacterial translocation also participates in this process by macrophages. PoPH is mainly linked to vasoconstriction caused by vasoconstrictors such as endothelin. Akt, Protein Kina protein kinase B; CaM, Calmodulin; cGMP, cyclic guanosine monophosphaCyclic Guanosine Monophosphate; CO, carbon monoxide; DAG, diacylglycerol; eNOS, endothelial nitric oxide synthase; ET-1, endothelin-1; GTP, guanosine trGuanosine Triphosphate; HO, heme oxyHeme Oxygenase; iNOS, inducible nitric oxide synthase; IP3, inositol 1,4,5-Trisphosphate; LPS, lipopolysaccharide; MAPKs, mitogen-activated protein kinases; NO, nitric oxide; PGI2, prostaglandin I2; PI3K, phosphoinositide 3-kinase; PIP2, phosphatidylinositol 4,5-bisphosphate; PKG, protein kina Protein Kinase G; PKC, protein kinase C; PLA2, phospholipase A2; sGC, soluble guanylate cSoluble Guanylate Cyclase; TNF, tumor necrosis factor; VEGF, vascular endothelial growth factor
